Pathway figure: Spectrum of somatic mitochondrial mutations in five cancers
Paper: Spectrum of somatic mitochondrial mutations in five cancers. Tatianna C. Larman, et al. Proc Natl Acad Sci U S A. 2012 Aug 28;109(35):14087-14091. PMC3435197, F2
Text mining of the figure suggests these Homo sapiens genes: MT-CYB, IDH2, IDH1

Caption: A proposed common pathway by which somatic IDH mutations (red) and damaging mtDNA mutations (red; affecting complexes I, III, IV, and V of the electron transport chain) lead to metabolic deregulation, altering the relative amounts of oxidative phosphorylation and glycolysis (magenta) in early tumorigenesis. Nonsynonymous mtDNA mutations were identified in NADH-dehydrogenase (ND; complex I), cytochrome b (Cyt b; complex III), cytochrome c oxidase (COI; complex IV) and ATP synthase (ATP synth; complex V).
